Pathway figure: Metabolic signaling of insulin is anabolic
Paper: Insulin: too much of a good thing is bad. Hubert Kolb, et al. BMC Med. 2020;18:224. PMC7441661, F1

Caption: Metabolic signaling of insulin is anabolic. Insulin signaling through the insulin receptor engages several pathways and results in an anabolic state of metabolism. The canonical pathway via phosphokinases PI3K and AKT/PKB promotes glucose uptake and glycogen and lipid syntheses, whereas lipolysis is inhibited in adipocytes, as well as hepatic gluconeogenesis. In addition, AKT kinases activate mTORC1 which supports de novo lipogenesis and protein synthesis. The insulin signaling pathway via SHC and the MAP kinases MEK and ERK promotes cell proliferation and protein synthesis. Another insulin signaling pathway involves NOX4 and the inhibition of PTEN, an inhibitor of the PI3K-AKT pathway
